Research progress on the synthesis process, detection method, pharmacological effects and application of glycocholic acid
Research progress on the synthesis process, detection method, pharmacological effects and application of glycocholic acid. Jiahui Li, et al. Front Pharmacol. 2024;15(NA). PMC11739089, F6

Metabolic pathway of AA and mechanism of action of glycocholic acid

Automatic matches of the figure's words to Homo sapiens gene names (unchecked): LOX, MT-CO1, LTA, LTB, PGD
